NAD(+) biosynthesis in Dictyoglomus thermophilum (strain ATCC 35947 / DSM 3960 / H-6-12)

Class: Cofactor biosynthesis

Sub-pathway: deamido-NAD(+) from nicotinate D-ribonucleotide
Step 1 of 1: Probable nicotinate-nucleotide adenylyltransferase, gene nadD (DICTH_1174), UniProt B5YEQ0, EC 2.7.7.18
  nicotinate beta-D-ribonucleotide + ATP + H(+) = deamido-NAD(+) + diphosphate [RHEA:22860]
  Evidence for the pathway: by sequence model
